Candidate Homo sapiens genes, from OCR of the figure and alias matching: HMGB1, NLRP3, DPP4, ACE, IL1B

Caption: Schematic representation of the activation of RAGE axis in Sars-Cov-2 infected cells in DM patients. Hyperglycemia enhances the production of RAGE ligands that prompt viral replication and increase RAGE signaling activation thus contributing to NRLP3 inflammasome priming and activation. Cytokine production and HMGB1 passive secretion contribute to dysregulated immune cell responses like M1 macrophages polarization, NETs formation, altered Th17 lymphocytes differentiation, thus paving the way for the cytokine storm. The preexisting endothelial dysfunction of DM patients and the ability of HMGB1 to activate platelets contribute to the pathogenesis of lung-centric and eventually multiorgan intravascular coagulopathy. Side panel shows druggable targets of molecular and clinical intervention. Targeting the RAGE pathway may represent a useful and feasible strategy for controlling severe ARDS and coagulopathy, particularly in DM patients. DPP4, Dipeptidyl-peptidase 4; SGLT2, Sodium-Glucose Cotransporter 2; LMWH, Low Molecular Weights Heparins.
Paper: COVID-19 and Diabetes: The Importance of Controlling RAGE. Ernestina M. De Francesco, et al. Front Endocrinol (Lausanne). 2020;11:526. PMC7375019, Figure 1
Pathway figure: Activation of RAGE axis in Sars-Cov-2 infected cells in DM patients
